Relations of Homo sapiens VN1R1 in Comparative Toxicogenomics Database, through Pathway Commons
This database curates links between chemicals and genes. Its gene-to-gene pairs are inferred by rule, often only because both genes are linked to the same chemical, so the cited papers may not show a direct effect.

VN1R1 is affected by CGP 52608 [PMID 28238834]; cisplatin [PMID 27392435]; methotrexate [PMID 24449571]; quercitrin [PMID 25193878].
VN1R1 is in a complex with RORA.